Model integrating the network involving Churc1, Nodal and Notch-dependent pathways in the induction and segregation of germ layers in the Xenopus MZ
Nodal and churchill1 position the expression of a notch ligand during Xenopus germ layer segregation. María Belén Favarolo, et al. Life Sci Alliance. 2022 Dec;5(12):e202201693. PMC9604498, F10

During blastula stages, Nodal and Churc1 roughly outline neuroectoderm (blue) and endomesoderm (yellow/red) presumptive territories in the NIMZ and IMZ, respectively, contributing to establishing and restricting dll1 expression to the IMZ during gastrulation. dll1 is repressed in the NIMZ, where churc1 is active, and induced through a relay Nodal cascade in the pre-involuted mesoderm in the IMZ, where churc1 is inactive. High Nodal favors endoderm (yellow) over mesoderm specification (red). Endodermal cells, in turn, emit a lower wave of Nodal signaling, promoting mesoderm specification and dll1 expression in the IMZ pre-involuted mesoderm. Dll1 signaling activates the Notch1 pathway on the NIMZ, which represses mesoderm specification through hes4 and promotes neuroectoderm, thus refining the boundaries between them. Notch1 activity (perhaps triggered by another Dll/Jag ligand) contributes to endomesoderm segregation in the IMZ, favoring endoderm over mesoderm. White bold letters/thicker lines: regionally active pathways. Small gray letters/thinner gray lines: regionally inactive pathways. Green and pink lines represent positive and negative regulation, respectively. Full lines: direct regulation, with the strongest strength of connection according to experimental evidence. Broken lines: proposed regulation according to the available experimental evidence. See Table S1 summarizing the findings of the present work and experimental evidence from references supporting this model (; ; ; ; ; ; ; ; ; ; ; ; ; ; ; ; ; ; ; ; ; ; ; ; ; ; ; ; ; ; ; ; ; ; ; ; ; ; ; ; ; ; ; ; ; ; ; ; ; ; ; ; ; ; ; ; ; ; ; ; ; ; ; ; ).

Possible Homo sapiens genes, matched automatically to the figure's text: CHURC1, SOX2, NODAL, NOTCH1, ZEB2, TBXT, HES4, DLL1
